Reaction: 3 malonyl-CoA (MNXM1106093) + 3-methylbutanoyl-CoA (MNXM1363975) + 2 H(+) (MNXM1) = 3 CO2 (MNXM13) + 6-(4-methyl-2-oxopentyl)-4-hydroxy-2-pyrone (MNXM14963) + 4 CoA (MNXM727276)
Mass and charge balanced.

The same reaction in each source database:
- MetaCyc: 3-methylbutanoyl-CoA + 3 malonyl-CoA + 2 H+ => 6-(4-methyl-2-oxopentyl)-4-hydroxy-2-pyrone + 4 coenzyme A + 3 CO2
- ModelSEED: 3 H+ + 3 Malonyl-CoA + Isovaleryl-CoA = 4 CoA + 3 CO2 + 6-(4-methyl-2-oxopentyl)-4-hydroxy-2-pyrone

Names: RXN-7826.c
EC numbers: 2.3.1; 2.3.1.-
Source identifiers: MetaCyc RXN-7826, ModelSEED rxn24465
MetaNetX MNXR122053
